Type: protein
Organism: Homo sapiens

Curated causal relations that act on it:
1. NR3C1 (Glucocorticoid receptor) increases the expression of [this protein] by transcriptional regulation.
  Evidence (PMID 19805059; Homo sapiens): GR directly regulates transcription of circadian clock components in mouse and human primary MSCs. Per2, E4bp4, Per1, and [this protein] rapidly respond to glucocorticoid stimulation. Primary glucocorticoid receptor (GR) target genes are those at which GR occupies a nearby genomic glucocorticoid response element (GRE) and regulates target gene transcription

Regulated entity: TIMELESS
Identifier: Q9UNS1
Protein name: Protein timeless homolog